# BMAL2 (basic helix-loop-helix ARNT like 2)

Organism: Homo sapiens
Source: CollecTRI2
Regulator class: DNA-binding transcription factor
Content: signed links from curated resources and from text mining of abstracts (ExTRI2); counts in brackets are statements of an increase or a decrease

Activated targets (17):
- CLOCK (clock circadian regulator): ExTRI2; PMID 12055078, 19605937
- EFNB2 (ephrin B2): ExTRI2; PMID 37551686
- BHLHE40 (basic helix-loop-helix family member e40): Pavlidis2021 (2 up, 0 down); PMID 14672706
- ACOT7 (acyl-CoA thioesterase 7): ExTRI2 (3 up, 0 down); PMID 37003979
- CASP3 (caspase 3): ExTRI2; PMID 12917632
- EFNA3 (ephrin A3): ExTRI2; PMID 37551686
- LDHA (lactate dehydrogenase A): ExTRI2; PMID 36993718
- BMAL1 (basic helix-loop-helix ARNT like 1): ExTRI2; PMID 19605937
- HIF1A (hypoxia inducible factor 1 subunit alpha): ExTRI2; PMID 36993718
- PER1 (period circadian regulator 1): ExTRI2; PMID 19605937
- SMOC2 (SPARC related modular calcium binding 2): ExTRI2 (2 up, 0 down); PMID 32355542
- SERPINE1 (serpin family E member 1): ExTRI2, TRRUST, GEREDB, NTNU Curated, DoRothEA_A (15 up, 0 down); PMID 22198637, 12738229, 19168071, 11018023, 11795300, 19387897, 12055078
- DBP (D-box binding PAR bZIP transcription factor): ExTRI2; PMID 30210560
- NLGN1 (neuroligin 1): ExTRI2; PMID 29671709
- EPHA4 (EPH receptor A4): ExTRI2; PMID 37551686
- PER3 (period circadian regulator 3): ExTRI2; PMID 30210560
- BHLHE41 (basic helix-loop-helix family member e41): GEREDB; PMID 15147242, 16685415

Repressed targets (2):
- IL21 (interleukin 21): ExTRI2 (0 up, 2 down); PMID 24520124, 27671790
- KLF15 (KLF transcription factor 15): ExTRI2; PMID 36329012
